Curated chemical-gene interactions, Comparative Toxicogenomics Database (part 5 of 5)
Organism: Homo sapiens

- [Plasticizers co-treated with Cosmetics co-treated with Flame Retardants co-treated with the compound co-treated with Phytoestrogens] affects NAD metabolic process, in MCF-7 Cells (PMID 33325755)
- [[Plasticizers co-treated with Cosmetics co-treated with Flame Retardants co-treated with the compound co-treated with Phytoestrogens] affects NAD metabolic process] which affects the abundance of NAD, in MCF-7 Cells (PMID 33325755)
- the compound results in increased negative regulation of ATP biosynthetic process, in Liver, Epithelial Cells, Cell Line, HeLa Cells (PMID 38513818)
- [the compound co-treated with perfluorobutyric acid co-treated with perfluorotetradecanoic acid] results in increased negative regulation of autophagy, in Liver, Stem Cells, Cell Line (PMID 37806615)
- the compound results in increased negative regulation of cardiac muscle cell differentiation, in Embryoid Bodies (PMID 34134420)
- the compound results in increased negative regulation of cell cycle G1/S phase transition, in Liver, Epithelial Cells, Cell Line, HeLa Cells (PMID 38513818)
- [the compound co-treated with perfluorooctane sulfonic acid] results in increased negative regulation of cell growth, in Hep G2 Cells (PMID 36341878)
- the compound results in increased negative regulation of cell growth, in Hep G2 Cells (PMID 36341878)
- the compound results in increased negative regulation of cell growth involved in cardiac muscle cell development, in Embryoid Bodies (PMID 34134420)
- the compound results in increased negative regulation of cell population proliferation, in Hepatocytes, Cell Line, Tumor (PMID 32353385)
- the compound results in increased negative regulation of cell population proliferation, in Thyroid Gland, Cells, Cultured (PMID 34246126)
- the compound promotes the reaction [regorafenib results in increased negative regulation of cellular metabolic process], in Hepatocytes, Cell Line, Tumor (PMID 36251517)
- the compound promotes the reaction [Sorafenib results in increased negative regulation of cellular metabolic process], in Hepatocytes, Cell Line, Tumor (PMID 36251517)
- [[the compound co-treated with perfluorooctane sulfonic acid co-treated with perfluorohexanesulfonic acid] results in increased negative regulation of estradiol secretion] which results in decreased secretion of Estradiol, in Granulosa Cells, Cells, Cultured (PMID 38603627)
- [[Water Pollutants, Chemical results in increased abundance of the compound] which results in increased negative regulation of interleukin-1 beta production] which results in decreased secretion of IL1B protein, in Serum (PMID 35065522)
- the compound results in increased negative regulation of mitochondrial membrane potential, in Liver, Epithelial Cells, Cell Line, HeLa Cells (PMID 38513818)
- the compound results in increased negative regulation of mitotic cell cycle, in Hep G2 Cells (PMID 26879310)
- the compound results in increased negative regulation of trophoblast cell migration, in Trophoblasts, Cell Line (PMID 32219433)
- the compound results in increased negative regulation of trophoblast cell migration, in Trophoblasts (PMID 35548680)
- the compound affects neurotransmitter metabolic process, in Neurons, Cell Line, Tumor (PMID 34029635)
- [the compound affects neurotransmitter metabolic process] which results in decreased abundance of Adenine, in Neurons, Cell Line, Tumor (PMID 34029635)
- [the compound affects neurotransmitter metabolic process] which results in decreased abundance of Tryptophan, in Neurons, Cell Line, Tumor (PMID 34029635)
- [the compound affects neurotransmitter metabolic process] which results in decreased abundance of Tyrosine, in Neurons, Cell Line, Tumor (PMID 34029635)
- the compound affects nitric oxide metabolic process, in Hep G2 Cells (PMID 36336871)
- the compound affects nitric oxide metabolic process, in HaCaT Cells (PMID 36336871)
- [the compound affects nitric oxide metabolic process] which results in increased abundance of Nitrogen Oxides, in Hep G2 Cells (PMID 36336871)
- [the compound affects nitric oxide metabolic process] which results in increased abundance of Nitrogen Oxides, in HaCaT Cells (PMID 36336871)
- the compound affects nucleotide metabolic process, in Neurons, Cell Line, Tumor (PMID 34029635)
- the compound affects olfactory receptor activity, in Liver, Epithelial Cells, Cell Line, HeLa Cells (PMID 38513818)
- [Fluorocarbons results in increased abundance of the compound analog] which results in decreased oocyte maturation, in Ovary, Oocytes (PMID 36723383)
- [Cyclosporine affects organic anion transport] which results in decreased uptake of the compound, in Caco-2 Cells (PMID 28552774)
- [estrone sulfate affects organic anion transport] which results in decreased uptake of the compound, in Caco-2 Cells (PMID 28552774)
- [Glyburide affects organic anion transport] which results in decreased uptake of the compound, in Caco-2 Cells (PMID 28552774)
- [rifamycin SV affects organic anion transport] which results in decreased uptake of the compound, in Caco-2 Cells (PMID 28552774)
- [Sulfobromophthalein affects organic anion transport] which results in decreased uptake of the compound, in Caco-2 Cells (PMID 28552774)
- [the compound co-treated with perfluorooctane sulfonic acid co-treated with Dichlorodiphenyl Dichloroethylene co-treated with 2,4,5,2',4',5'-hexachlorobiphenyl co-treated with Hexachlorobenzene] results in increased oxidative phosphorylation, in Granulosa Cells, Cell Line, Transformed, Mitochondria (PMID 34311058)
- [Plasticizers co-treated with Cosmetics co-treated with Flame Retardants co-treated with the compound co-treated with Phytoestrogens] affects palmitic acid metabolic process, in MCF-7 Cells (PMID 33325755)
- [[Plasticizers co-treated with Cosmetics co-treated with Flame Retardants co-treated with the compound co-treated with Phytoestrogens] affects palmitic acid metabolic process] which affects the abundance of Palmitic Acid, in MCF-7 Cells (PMID 33325755)
- [Plasticizers co-treated with Cosmetics co-treated with Flame Retardants co-treated with the compound co-treated with Phytoestrogens] affects pantothenate metabolic process, in MCF-7 Cells (PMID 33325755)
- [[Plasticizers co-treated with Cosmetics co-treated with Flame Retardants co-treated with the compound co-treated with Phytoestrogens] affects pantothenate metabolic process] which affects the abundance of Pantothenic Acid, in MCF-7 Cells (PMID 33325755)
- the compound affects phosphatidylcholine metabolic process, in Fetal Blood (PMID 32634666)
- the compound results in increased positive regulation of apoptotic process, in Hep G2 Cells (PMID 34765786)
- the compound results in increased positive regulation of autophagosome assembly, in Hep G2 Cells (PMID 26879310)
- the compound results in increased positive regulation of autophagosome assembly, in Liver, Epithelial Cells, Cell Line, HeLa Cells (PMID 38513818)
- the compound results in decreased positive regulation of autophagosome maturation, in Hep G2 Cells (PMID 26879310)
- the compound results in increased positive regulation of autophagosome size, in Hep G2 Cells (PMID 26879310)
- [the compound results in increased positive regulation of bile acid metabolic process] which results in increased abundance of Deoxycholic Acid, in Liver (PMID 34627976)
- [the compound results in increased positive regulation of bile acid metabolic process] which results in increased abundance of Glycochenodeoxycholic Acid, in Liver (PMID 34627976)
- [the compound results in increased positive regulation of bile acid metabolic process] which results in increased abundance of Taurochenodeoxycholic Acid, in Liver (PMID 34627976)
- [the compound results in increased positive regulation of bile acid metabolic process] which results in increased abundance of Taurocholic Acid, in Liver (PMID 34627976)
- the compound inhibits the reaction [Calcitriol results in increased positive regulation of bone mineralization], in Bone and Bones, Cell Line, Tumor (PMID 33033332)
- the compound results in increased positive regulation of cell death, in Hep G2 Cells (PMID 25868421, 26879310)
- the compound results in increased positive regulation of cell death, in Thyroid Gland, Cells, Cultured (PMID 34246126)
- FA2H protein promotes the reaction [the compound results in increased positive regulation of cell migration], in Mammary Glands, Human, Cell Line, Tumor (PMID 35370244)
- the compound results in increased positive regulation of cell migration, in Mammary Glands, Human, Cell Line, Tumor (PMID 35370244)
- the compound results in increased positive regulation of cell population proliferation, in Hep G2 Cells (PMID 25868421)
- the compound results in increased positive regulation of cell population proliferation, in Liver, Hepatocytes (PMID 35337807)
- the compound results in increased positive regulation of cell population proliferation, in Hepatocytes, Cell Line, Tumor (PMID 36251517)
- the compound results in increased positive regulation of cellular metabolic process, in Hep G2 Cells (PMID 25868421)
- the compound results in increased positive regulation of cellular metabolic process, in Hepatocytes, Cell Line, Tumor (PMID 36251517)
- the compound results in increased positive regulation of endoplasmic reticulum unfolded protein response, in Hepatocytes, Cell Line, Tumor (PMID 36251517)
- [the compound co-treated with perfluorooctane sulfonic acid co-treated with perfluorohexanesulfonic acid] results in increased positive regulation of granulosa cell proliferation, in Granulosa Cells, Cells, Cultured (PMID 38603627)
- the compound results in increased positive regulation of lipid storage, in Hepatocytes, Cell Line, Tumor (PMID 32353385)
- [the compound co-treated with perfluorooctane sulfonic acid co-treated with Dichlorodiphenyl Dichloroethylene co-treated with 2,4,5,2',4',5'-hexachlorobiphenyl co-treated with Hexachlorobenzene] results in increased positive regulation of mitochondrial membrane potential, in Granulosa Cells, Cell Line, Transformed, Mitochondria (PMID 34311058)
- [the compound co-treated with perfluorooctane sulfonic acid co-treated with perfluorohexanesulfonic acid] promotes the reaction [[FSHB protein results in increased positive regulation of progesterone secretion] which results in increased secretion of Progesterone], in Granulosa Cells, Cells, Cultured (PMID 38603627)
- [[the compound co-treated with perfluorooctane sulfonic acid co-treated with perfluorohexanesulfonic acid] results in increased positive regulation of progesterone secretion] which results in increased secretion of Progesterone, in Granulosa Cells, Cells, Cultured (PMID 38603627)
- the compound results in increased positive regulation of protein ubiquitination, in Hep G2 Cells (PMID 26879310)
- the compound results in decreased positive regulation of proteolysis involved in protein catabolic process, in Hep G2 Cells (PMID 26879310)
- the compound results in increased positive regulation of reactive oxygen species biosynthetic process, in Hep G2 Cells (PMID 34765786, 36075290)
- the compound results in increased positive regulation of reactive oxygen species biosynthetic process, in Hepatocytes, Cell Line, Tumor (PMID 36251517)
- the compound results in increased positive regulation of reactive oxygen species biosynthetic process, in Liver, Epithelial Cells, Cell Line, HeLa Cells (PMID 38513818)
- the compound results in increased positive regulation of telomere maintenance via telomere lengthening, in Fetal Blood, Telomere (PMID 34193151)
- Iodine deficiency affects the reaction [[the compound results in increased positive regulation of thyroid-stimulating hormone secretion] which results in increased secretion of TSHB protein], in Serum (PMID 26517287)
- [the compound results in increased positive regulation of triglyceride metabolic process] which results in increased abundance of Triglycerides, in Liver (PMID 34627976)
- [the compound co-treated with perfluorooctane sulfonic acid co-treated with Dichlorodiphenyl Dichloroethylene co-treated with 2,4,5,2',4',5'-hexachlorobiphenyl co-treated with Hexachlorobenzene] affects progesterone secretion, in Granulosa Cells, Cell Line, Transformed (PMID 34311058)
- [[the compound co-treated with perfluorooctane sulfonic acid co-treated with Dichlorodiphenyl Dichloroethylene co-treated with 2,4,5,2',4',5'-hexachlorobiphenyl co-treated with Hexachlorobenzene] affects progesterone secretion] which results in increased secretion of Progesterone, in Granulosa Cells, Cell Line, Transformed (PMID 34311058)
- [Plasticizers co-treated with Cosmetics co-treated with Flame Retardants co-treated with the compound co-treated with Phytoestrogens] affects proline metabolic process, in MCF-7 Cells (PMID 33325755)
- [[Plasticizers co-treated with Cosmetics co-treated with Flame Retardants co-treated with the compound co-treated with Phytoestrogens] affects proline metabolic process] which affects the abundance of Proline, in MCF-7 Cells (PMID 33325755)
- the compound results in decreased proton-transporting ATPase activity, rotational mechanism, in Neurons, Cell Line, Tumor (PMID 34029635)
- the compound affects psychomotor behavior, in Brain (PMID 32272335)
- the compound affects reactive nitrogen species metabolic process, in Hep G2 Cells (PMID 36336871)
- [the compound affects reactive nitrogen species metabolic process] which results in increased abundance of 3-nitrotyrosine, in Hep G2 Cells (PMID 36336871)
- the compound affects reactive oxygen species metabolic process, in Neurons, Cell Line, Tumor, Intracellular Space (PMID 34029635)
- the compound affects reactive oxygen species metabolic process, in Liver, Cell Line, Transformed (PMID 35123991)
- the compound affects reactive oxygen species metabolic process, in Hep G2 Cells (PMID 36336871)
- the compound affects reactive oxygen species metabolic process, in HaCaT Cells (PMID 36336871)
- [the compound affects reactive oxygen species metabolic process] which results in increased abundance of Reactive Oxygen Species, in Neurons, Cell Line, Tumor, Intracellular Space (PMID 34029635)
- [the compound affects reactive oxygen species metabolic process] which results in increased abundance of Reactive Oxygen Species, in Liver, Cell Line, Transformed (PMID 35123991)
- [the compound affects reactive oxygen species metabolic process] which results in increased abundance of Reactive Oxygen Species, in Hep G2 Cells (PMID 36336871)
- [the compound affects reactive oxygen species metabolic process] which results in increased abundance of Reactive Oxygen Species, in HaCaT Cells (PMID 36336871)
- [the compound affects regulation of cholesterol biosynthetic process] which results in increased abundance of Cholesterol, in Plasma (PMID 29156323)
- [the compound affects regulation of cholesterol biosynthetic process] which results in increased abundance of Cholesterol, HDL, in Plasma (PMID 29156323)
- [the compound affects regulation of cholesterol biosynthetic process] which results in increased abundance of Cholesterol, LDL, in Plasma (PMID 29156323)
- [the compound co-treated with perfluorooctane sulfonic acid co-treated with perfluorohexanesulfonic acid] affects regulation of G0 to G1 transition, in Granulosa Cells, Cells, Cultured (PMID 38603627)
- the compound affects regulation of G1/S transition of mitotic cell cycle, in Breast, Epithelial Cells, Cell Line (PMID 29502166)
- the compound affects regulation of gene expression, in Liver (PMID 26978841)
- the compound affects regulation of gene expression, in Trophoblasts, Cells, Cultured (PMID 37738295)
- [the compound affects regulation of lipid biosynthetic process] which affects the abundance of Fatty Acids, Unsaturated, in Milk, Human (PMID 34500360)
- [the compound affects regulation of lipid biosynthetic process] which affects the abundance of milk fat globule, in Milk, Human (PMID 34500360)
- [the compound affects regulation of lipid biosynthetic process] which affects the abundance of Phospholipids, in Milk, Human (PMID 34500360)
- [the compound affects regulation of lipid biosynthetic process] which affects the abundance of Triglycerides, in Milk, Human (PMID 34500360)
- the compound affects regulation of lipid metabolic process, in Blood (PMID 31931806)
- the compound affects regulation of lipid metabolic process, in Liver, Epithelial Cells, Cell Line, HeLa Cells (PMID 38513818)
- [bisphenol A co-treated with the compound] results in increased regulation of mitochondrial membrane potential, in Fetus, Membranes, Mesenchymal Stem Cells, Cells, Cultured, Mitochondria (PMID 37834465)
- [bisphenol S co-treated with the compound] results in increased regulation of mitochondrial membrane potential, in Fetus, Membranes, Mesenchymal Stem Cells, Cells, Cultured, Mitochondria (PMID 37834465)
- the compound affects regulation of mitochondrial membrane potential, in Neurons, Cell Line, Tumor, Mitochondria (PMID 34029635)
- the compound affects regulation of mitochondrial membrane potential, in Liver, Cell Line, Transformed, Mitochondria (PMID 35123991)
- [the compound co-treated with perfluorooctane sulfonic acid co-treated with perfluorohexanesulfonic acid] affects regulation of mitotic cell cycle, in Granulosa Cells, Cells, Cultured (PMID 38603627)
- the compound affects regulation of telomere maintenance, in Blood Cells, Telomere (PMID 34454526)
- [the compound affects regulation of thyroid hormone generation] which affects the abundance of Thyroxine, in Plasma (PMID 32311629)
- [the compound affects regulation of thyroid hormone generation] which results in decreased secretion of Thyroxine, in Plasma (PMID 29488882)
- [the compound affects regulation of thyroid hormone generation] which results in decreased secretion of TSHB protein, in Plasma (PMID 29488882)
- the compound inhibits the reaction [[Tetradecanoylphorbol Acetate results in increased respiratory burst] which results in increased abundance of Reactive Oxygen Species], in HL-60 Cells (PMID 36788734)
- the compound results in decreased respiratory system process, in Lung (PMID 30737192)
- the compound affects response to oxidative stress, in Neurons, Cell Line, Tumor (PMID 34029635)
- [the compound affects response to oxidative stress] which results in decreased abundance of Acetylcarnitine, in Neurons, Cell Line, Tumor (PMID 34029635)
- [the compound affects response to oxidative stress] which results in decreased abundance of Betaine, in Neurons, Cell Line, Tumor (PMID 34029635)
- [the compound affects response to oxidative stress] which results in decreased abundance of Orotic Acid, in Neurons, Cell Line, Tumor (PMID 34029635)
- the compound affects retinol metabolic process, in Serum (PMID 33991873)
- the compound affects short-chain fatty acid metabolic process, in Feces (PMID 30813950)
- [the compound affects short-chain fatty acid metabolic process] which results in increased abundance of propionic acid, in Feces (PMID 30813950)
- the compound results in decreased sleep (PMID 39512894)
- the compound results in decreased spermatid development, in Semen (PMID 31841032)
- the compound affects spermidine metabolic process, in Neurons, Cell Line, Tumor (PMID 34029635)
- [the compound affects spermidine metabolic process] which results in decreased abundance of Spermidine, in Neurons, Cell Line, Tumor (PMID 34029635)
- the compound results in decreased sperm motility, in Semen (PMID 31841032)
- the compound affects sphingomyelin metabolic process, in Fetal Blood (PMID 32634666)
- the compound affects steroid biosynthetic process, in Serum (PMID 33991873)
- the compound results in increased superoxide dismutase activity, in Pancreas, Cell Line, Tumor (PMID 33422635)
- [Plasticizers co-treated with Cosmetics co-treated with Flame Retardants co-treated with the compound co-treated with Phytoestrogens] affects taurine metabolic process, in MCF-7 Cells (PMID 33325755)
- [[Plasticizers co-treated with Cosmetics co-treated with Flame Retardants co-treated with the compound co-treated with Phytoestrogens] affects taurine metabolic process] which affects the abundance of Taurine, in MCF-7 Cells (PMID 33325755)
- [Plasticizers co-treated with Cosmetics co-treated with Flame Retardants co-treated with the compound co-treated with Phytoestrogens] affects thymidine metabolic process, in MCF-7 Cells (PMID 33325755)
- [[Plasticizers co-treated with Cosmetics co-treated with Flame Retardants co-treated with the compound co-treated with Phytoestrogens] affects thymidine metabolic process] which affects the abundance of Thymidine, in MCF-7 Cells (PMID 33325755)
- the compound affects thymine metabolic process, in Neurons, Cell Line, Tumor (PMID 34029635)
- [the compound affects thymine metabolic process] which results in decreased abundance of Thymine, in Neurons, Cell Line, Tumor (PMID 34029635)
- Iodine deficiency affects the reaction [[the compound results in increased thyroid hormone metabolic process] which results in increased secretion of Triiodothyronine], in Serum (PMID 26517287)
- the compound affects thyroid hormone metabolic process, in Serum (PMID 25483837)
- the compound affects thyroid hormone metabolic process, in Fetal Blood (PMID 33243245)
- the compound affects triglyceride homeostasis, in Serum (PMID 20819969)
- [perfluorooctane sulfonic acid co-treated with the compound co-treated with perfluorohexanesulfonic acid] affects triglyceride metabolic process, in Liver, Cell Line, Tumor (PMID 38117326)
- [[perfluorooctane sulfonic acid co-treated with the compound co-treated with perfluorohexanesulfonic acid] affects triglyceride metabolic process] which results in increased abundance of Triglycerides, in Liver, Cell Line, Tumor (PMID 38117326)
- [perfluorooctane sulfonic acid co-treated with the compound co-treated with perfluoro-n-nonanoic acid co-treated with perfluorohexanesulfonic acid] affects triglyceride metabolic process, in Liver, Cell Line, Tumor (PMID 38117326)
- [[perfluorooctane sulfonic acid co-treated with the compound co-treated with perfluoro-n-nonanoic acid co-treated with perfluorohexanesulfonic acid] affects triglyceride metabolic process] which results in increased abundance of Triglycerides, in Liver, Cell Line, Tumor (PMID 38117326)
- the compound affects triglyceride metabolic process, in Liver, Cell Line (PMID 32588087)
- the compound affects triglyceride metabolic process, in Blood (PMID 31931806)
- the compound affects triglyceride metabolic process, in Liver, Cell Line, Tumor (PMID 38117326)
- [the compound affects triglyceride metabolic process] which results in increased abundance of Triglycerides, in Liver, Cell Line (PMID 32588087)
- [the compound affects triglyceride metabolic process] which results in increased abundance of Triglycerides, in Liver, Cell Line, Tumor (PMID 38117326)
- the compound affects tryptophan metabolic process, in Neurons, Cell Line, Tumor (PMID 34029635)
- [Plasticizers co-treated with Cosmetics co-treated with Flame Retardants co-treated with the compound co-treated with Phytoestrogens] affects tryptophan metabolic process, in MCF-7 Cells (PMID 33325755)
- [[Plasticizers co-treated with Cosmetics co-treated with Flame Retardants co-treated with the compound co-treated with Phytoestrogens] affects tryptophan metabolic process] which affects the abundance of Tryptophan, in MCF-7 Cells (PMID 33325755)
- the compound affects tyrosine metabolic process, in Neurons, Cell Line, Tumor (PMID 34029635)
- [Plasticizers co-treated with Cosmetics co-treated with Flame Retardants co-treated with the compound co-treated with Phytoestrogens] affects UDP-glucose metabolic process, in MCF-7 Cells (PMID 33325755)
- [[Plasticizers co-treated with Cosmetics co-treated with Flame Retardants co-treated with the compound co-treated with Phytoestrogens] affects UDP-glucose metabolic process] which affects the abundance of Uridine Diphosphate Glucose, in MCF-7 Cells (PMID 33325755)
- [Plasticizers co-treated with Cosmetics co-treated with Flame Retardants co-treated with the compound co-treated with Phytoestrogens] affects UDP metabolic process, in MCF-7 Cells (PMID 33325755)
- [[Plasticizers co-treated with Cosmetics co-treated with Flame Retardants co-treated with the compound co-treated with Phytoestrogens] affects UDP metabolic process] which affects the abundance of Uridine Diphosphate, in MCF-7 Cells (PMID 33325755)
- [[Plasticizers co-treated with Cosmetics co-treated with Flame Retardants co-treated with the compound co-treated with Phytoestrogens] affects UDP metabolic process] which affects the abundance of Uridine Diphosphate N-Acetylglucosamine, in MCF-7 Cells (PMID 33325755)
- [the compound affects urate metabolic process] which results in increased abundance of Uric Acid, in Blood (PMID 36174755)
- [Plasticizers co-treated with Cosmetics co-treated with Flame Retardants co-treated with the compound co-treated with Phytoestrogens] affects uridine metabolic process, in MCF-7 Cells (PMID 33325755)
- [[Plasticizers co-treated with Cosmetics co-treated with Flame Retardants co-treated with the compound co-treated with Phytoestrogens] affects uridine metabolic process] which affects the abundance of Uridine, in MCF-7 Cells (PMID 33325755)
- [[Plasticizers co-treated with Cosmetics co-treated with Flame Retardants co-treated with the compound co-treated with Phytoestrogens] affects uridine metabolic process] which affects the abundance of Uridine Diphosphate Glucuronic Acid, in MCF-7 Cells (PMID 33325755)
- [Plasticizers co-treated with Cosmetics co-treated with Flame Retardants co-treated with the compound co-treated with Phytoestrogens] affects UTP metabolic process, in MCF-7 Cells (PMID 33325755)
- [[Plasticizers co-treated with Cosmetics co-treated with Flame Retardants co-treated with the compound co-treated with Phytoestrogens] affects UTP metabolic process] which affects the abundance of Uridine Triphosphate, in MCF-7 Cells (PMID 33325755)
- the compound results in increased wound healing, spreading of cells, in Ovary, Cell Line, Tumor (PMID 29753068)
- U 0126 inhibits the reaction [the compound results in increased wound healing, spreading of cells], in Ovary, Cell Line, Tumor (PMID 29753068)

Compound: perfluorooctanoic acid (MeSH C023036)
